Complement C5b (C5, UniProt P01031)

Organism: Homo sapiens

Function
Activation of C5 by a C5 convertase initiates the spontaneous assembly of the late complement components, C5-C9, into the membrane attack complex. C5b has a transient binding site for C6. The C5b-C6 complex is the foundation upon which the lytic complex is assembled.

Reactions it takes part in
Complement C5 => Complement C5a + Complement C5b
Complement C5b + C2a,C3b,C4b Convertase => C2a,C3b,C4b,C5b convertase

Regulation
Complement component C9 activates (+) Complement C5b
Complement component C6 activates (+) Complement C5b
Complement component C7 activates (+) Complement C5b
Complement component C8  activates (+) Complement C5b
Complement C5b activates (+) MAC (Membrane Attack Complex)
[Properdin:Complement factor B-b:Complement C3b:Complement C5] activates (+) [Properdin:Complement C5b:Complement factor B-b:Complement C3b:Complement component C6]
Complement component C6 activates (+) [Properdin:Complement C5b:Complement factor B-b:Complement C3b:Complement component C6]
[Properdin:Complement C5b:Complement factor B-b:Complement C3b:Complement component C6] activates (+) [Complement C5b:Complement component C6:Complement component C7]
Complement component C7 activates (+) [Complement C5b:Complement component C6:Complement component C7]
[Complement C5b:Complement component C6:Complement component C7] activates (+) [Complement C5b:Complement component C6:Complement component C7:Complement component C8 ]
Complement component C8  activates (+) [Complement C5b:Complement component C6:Complement component C7:Complement component C8 ]
[Complement C5b:Complement component C6:Complement component C7:Complement component C8 ] activates (+) [Complement C5b:Complement component C6:Complement component C7:Complement component C8 :Complement component C9]
Complement component C9 activates (+) [Complement C5b:Complement component C6:Complement component C7:Complement component C8 :Complement component C9]